One subsystem of Yilmaz2016 - Genome scale metabolic model - Caenorhabditis elegans (iCEL1273) (BioModels MODEL1604210000), a genome-scale metabolic model of Caenorhabditis elegans: 61 reactions and 11 genes.

1. Acyl-CoA:L-carnitine O-acyltransferase I (Dodecanoyl-CoA )
   L-Carnitine + Dodecanoyl-CoA (n-C12:0CoA) => CoA + dodecanoyl carnitine  (cytosol)
   Genes: cpt-1 or cpt-3 or cpt-4 or cpt-5 or cpt-6

2. Carnitine-acylcarnitine translocase (translocating ddcrn)
   dodecanoyl carnitine [cytosol] => dodecanoyl carnitine [mitochondria]
   Genes: dif-1 or slc-25A29 [C54G10.4]

3. Acyl-CoA:L-carnitine O-acyltransferase II (Dodecanoyl-CoA )
   CoA + dodecanoyl carnitine => L-Carnitine + Dodecanoyl-CoA (n-C12:0CoA)  (mitochondria)
   Genes: cpt-2

4. Octanoyl-CoA:L-carnitine O-octanoyltransferase
   L-Carnitine + Octanoyl-CoA (n-C8:0CoA) => CoA + Octanoyl carnitine  (cytosol)
   Genes: F41E7.6 or T20B3.1

5. Carnitine-acylcarnitine translocase (occrn)
   Octanoyl carnitine [cytosol] => Octanoyl carnitine [mitochondria]
   Genes: dif-1 or slc-25A29 [C54G10.4]

6. Acyl-CoA:L-carnitine O-acyltransferase II (Octanoyl-CoA)
   CoA + Octanoyl carnitine => L-Carnitine + Octanoyl-CoA (n-C8:0CoA)  (mitochondria)
   Genes: cpt-2

7. Acyl-CoA:L-carnitine O-acyltransferase I (intermediary fatty acyl [C8:1]-CoA)
   L-Carnitine + Intermediary fatty acid C8:1 => CoA + Fatty acyl C8:1 carnitine  (cytosol)
   Genes: F41E7.6 or T20B3.1

8. Carnitine-acylcarnitine translocase (fa8p1n3crn)
   Fatty acyl C8:1 carnitine [cytosol] => Fatty acyl C8:1 carnitine [mitochondria]
   Genes: dif-1 or slc-25A29 [C54G10.4]

9. Acyl-CoA:L-carnitine O-acyltransferase II (intermediary fatty acyl [C8:1]-CoA)
   CoA + Fatty acyl C8:1 carnitine => L-Carnitine + Intermediary fatty acid C8:1  (mitochondria)
   Genes: cpt-2

10. Acyl-CoA:L-carnitine O-acyltransferase I (vaccenyl CoA)
   L-Carnitine + Vaccenyl coenzyme A => CoA + Vaccenyl carnitine  (cytosol)
   Genes: cpt-1 or cpt-3 or cpt-4 or cpt-5 or cpt-6

11. Carnitine-acylcarnitine translocase (vacccrn)
   Vaccenyl carnitine [cytosol] => Vaccenyl carnitine [mitochondria]
   Genes: dif-1 or slc-25A29 [C54G10.4]

12. Acyl-CoA:L-carnitine O-acyltransferase II (vaccenyl CoA)
   CoA + Vaccenyl carnitine => L-Carnitine + Vaccenyl coenzyme A  (mitochondria)
   Genes: cpt-2

13. Acyl-CoA:L-carnitine O-acyltransferase I (Octadecenoyl-CoA )
   L-Carnitine + Octadecenoyl-CoA (n-C18:1CoA) => CoA + Octadecenoyl carnitine  (cytosol)
   Genes: cpt-1 or cpt-3 or cpt-4 or cpt-5 or cpt-6

14. Carnitine-acylcarnitine translocase (odecrn)
   Octadecenoyl carnitine [cytosol] => Octadecenoyl carnitine [mitochondria]
   Genes: dif-1 or slc-25A29 [C54G10.4]

15. Acyl-CoA:L-carnitine O-acyltransferase II (Octadecenoyl-CoA )
   CoA + Octadecenoyl carnitine => L-Carnitine + Octadecenoyl-CoA (n-C18:1CoA)  (mitochondria)
   Genes: cpt-2

16. Acyl-CoA:L-carnitine O-acyltransferase I (linoleic CoA)
   L-Carnitine + linoleic coenzyme A => CoA + Linoleyl carnitine  (cytosol)
   Genes: cpt-1 or cpt-3 or cpt-4 or cpt-5 or cpt-6

17. Carnitine-acylcarnitine translocase (lnlccrn)
   Linoleyl carnitine [cytosol] => Linoleyl carnitine [mitochondria]
   Genes: dif-1 or slc-25A29 [C54G10.4]

18. Acyl-CoA:L-carnitine O-acyltransferase II (linoleic CoA)
   CoA + Linoleyl carnitine => L-Carnitine + linoleic coenzyme A  (mitochondria)
   Genes: cpt-2

19. Acyl-CoA:L-carnitine O-acyltransferase I (dihomo-gamma-linolenyl CoA)
   L-Carnitine + dihomo-gamma-linolenyl coenzyme A => CoA + dihomo-gamma-linolenyl carnitine  (cytosol)
   Genes: cpt-1 or cpt-3 or cpt-4 or cpt-5 or cpt-6

20. Carnitine-acylcarnitine translocase (dlnlcgcrn)
   dihomo-gamma-linolenyl carnitine [cytosol] => dihomo-gamma-linolenyl carnitine [mitochondria]
   Genes: dif-1 or slc-25A29 [C54G10.4]

21. Acyl-CoA:L-carnitine O-acyltransferase II (dihomo-gamma-linolenyl CoA)
   CoA + dihomo-gamma-linolenyl carnitine => L-Carnitine + dihomo-gamma-linolenyl coenzyme A  (mitochondria)
   Genes: cpt-2

22. Acyl-CoA:L-carnitine O-acyltransferase I (timnodonyl CoA)
   L-Carnitine + timnodonyl coenzyme A => CoA + Timnodonyl carnitine  (cytosol)
   Genes: cpt-1 or cpt-3 or cpt-4 or cpt-5 or cpt-6

23. Carnitine-acylcarnitine translocase (tmndnccrn)
   Timnodonyl carnitine [cytosol] => Timnodonyl carnitine [mitochondria]
   Genes: dif-1 or slc-25A29 [C54G10.4]

24. Acyl-CoA:L-carnitine O-acyltransferase II (timnodonyl CoA)
   CoA + Timnodonyl carnitine => L-Carnitine + timnodonyl coenzyme A  (mitochondria)
   Genes: cpt-2

25. Acyl-CoA:L-carnitine O-acyltransferase I (eicosatetranoyl CoA)
   L-Carnitine + eicosatetranoyl coenzyme A => CoA + Eicosatetranoyl carnitine  (cytosol)
   Genes: cpt-1 or cpt-3 or cpt-4 or cpt-5 or cpt-6

26. Carnitine-acylcarnitine translocase (eicostetcrn)
   Eicosatetranoyl carnitine [cytosol] => Eicosatetranoyl carnitine [mitochondria]
   Genes: dif-1 or slc-25A29 [C54G10.4]

27. Acyl-CoA:L-carnitine O-acyltransferase II (eicosatetranoyl CoA)
   CoA + Eicosatetranoyl carnitine => L-Carnitine + eicosatetranoyl coenzyme A  (mitochondria)
   Genes: cpt-2

28. Acyl-CoA:L-carnitine O-acyltransferase I (fatty acyl [C20:4]-CoA)
   L-Carnitine + C20:4-CoA => CoA + C20:4 carnitine  (cytosol)
   Genes: cpt-1 or cpt-3 or cpt-4 or cpt-5 or cpt-6

29. Carnitine-acylcarnitine translocase (arachdcrn)
   C20:4 carnitine [cytosol] => C20:4 carnitine [mitochondria]
   Genes: dif-1 or slc-25A29 [C54G10.4]

30. Acyl-CoA:L-carnitine O-acyltransferase II (fatty acyl [C20:4]-CoA)
   CoA + C20:4 carnitine => L-Carnitine + C20:4-CoA  (mitochondria)
   Genes: cpt-2

31. Acyl-CoA:L-carnitine O-acyltransferase I (Tetradecanoyl-CoA )
   L-Carnitine + Tetradecanoyl-CoA (n-C14:0CoA) => CoA + tetradecanoyl carnitine  (cytosol)
   Genes: cpt-1 or cpt-3 or cpt-4 or cpt-5 or cpt-6

32. Carnitine-acylcarnitine translocase (translocating ttdcrn)
   tetradecanoyl carnitine [cytosol] => tetradecanoyl carnitine [mitochondria]
   Genes: dif-1 or slc-25A29 [C54G10.4]

33. Acyl-CoA:L-carnitine O-acyltransferase II (Tetradecanoyl-CoA )
   CoA + tetradecanoyl carnitine => L-Carnitine + Tetradecanoyl-CoA (n-C14:0CoA)  (mitochondria)
   Genes: cpt-2

34. Acyl-CoA:L-carnitine O-acyltransferase I (Stearoyl-CoA )
   L-Carnitine + Stearoyl-CoA (n-C18:0CoA) => CoA + Stearoylcarnitine  (cytosol)
   Genes: cpt-1 or cpt-3 or cpt-4 or cpt-5 or cpt-6

35. Carnitine-acylcarnitine translocase (stcrn)
   Stearoylcarnitine [cytosol] => Stearoylcarnitine [mitochondria]
   Genes: dif-1 or slc-25A29 [C54G10.4]

36. Acyl-CoA:L-carnitine O-acyltransferase II (Stearoyl-CoA )
   CoA + Stearoylcarnitine => L-Carnitine + Stearoyl-CoA (n-C18:0CoA)  (mitochondria)
   Genes: cpt-2

37. Acyl-CoA:L-carnitine O-acyltransferase I (Palmitoleyl-CoA)
   L-Carnitine + Palmitoleyl-coA => CoA + Palmitoleyl carnitine  (cytosol)
   Genes: cpt-1 or cpt-3 or cpt-4 or cpt-5 or cpt-6

38. Carnitine-acylcarnitine translocase (translocating fa16p1n7crn)
   Palmitoleyl carnitine [cytosol] => Palmitoleyl carnitine [mitochondria]
   Genes: dif-1 or slc-25A29 [C54G10.4]

39. Acyl-CoA:L-carnitine O-acyltransferase II (Palmitoleyl-CoA)
   CoA + Palmitoleyl carnitine => L-Carnitine + Palmitoleyl-coA  (mitochondria)
   Genes: cpt-2

40. Acyl-CoA:L-carnitine O-acyltransferase I (cis-3,4-methylenedecanoyl-CoA)
   L-Carnitine + cis-3,4-methylenedecanoyl coa => CoA + cis-3,4-methylenedecanoyl coa  (cytosol)
   Genes: cpt-1 or cpt-3 or cpt-4 or cpt-5 or cpt-6

41. Carnitine-acylcarnitine translocase (translocating fa11c3crn)
   cis-3,4-methylenedecanoyl coa [cytosol] => cis-3,4-methylenedecanoyl coa [mitochondria]
   Genes: dif-1 or slc-25A29 [C54G10.4]

42. Acyl-CoA:L-carnitine O-acyltransferase II (cis-3,4-methylenedecanoyl-CoA)
   CoA + cis-3,4-methylenedecanoyl coa => L-Carnitine + cis-3,4-methylenedecanoyl coa  (mitochondria)
   Genes: cpt-2

43. Acyl-CoA:L-carnitine O-acyltransferase I (cis-9,10-methylenehexadecanoyl-CoA)
   L-Carnitine + cis-9,10-methylenehexadecanoyl coa => CoA + cis-9,10-methylenehexadecanoyl carnitine  (cytosol)
   Genes: cpt-1 or cpt-3 or cpt-4 or cpt-5 or cpt-6

44. Carnitine-acylcarnitine translocase (translocating fa17c9crn)
   cis-9,10-methylenehexadecanoyl carnitine [cytosol] => cis-9,10-methylenehexadecanoyl carnitine [mitochondria]
   Genes: dif-1 or slc-25A29 [C54G10.4]

45. Acyl-CoA:L-carnitine O-acyltransferase II (cis-9,10-methylenehexadecanoyl-CoA)
   CoA + cis-9,10-methylenehexadecanoyl carnitine => L-Carnitine + cis-9,10-methylenehexadecanoyl coa  (mitochondria)
   Genes: cpt-2

46. Acyl-CoA:L-carnitine O-acyltransferase I (cis-11,12-methyleneoctadecanoyl-CoA)
   L-Carnitine + cis-11,12-methyleneoctadecanoyl coa => CoA + cis-11,12-methyleneoctadecanoyl carnitine  (cytosol)
   Genes: cpt-1 or cpt-3 or cpt-4 or cpt-5 or cpt-6

47. Carnitine-acylcarnitine translocase (translocating fa19c11crn)
   cis-11,12-methyleneoctadecanoyl carnitine [cytosol] => cis-11,12-methyleneoctadecanoyl carnitine [mitochondria]
   Genes: dif-1 or slc-25A29 [C54G10.4]

48. Acyl-CoA:L-carnitine O-acyltransferase II (cis-11,12-methyleneoctadecanoyl-CoA)
   CoA + cis-11,12-methyleneoctadecanoyl carnitine => L-Carnitine + cis-11,12-methyleneoctadecanoyl coa  (mitochondria)
   Genes: cpt-2

49. Acyl-CoA:L-carnitine O-acyltransferase I (Fatty acyl [C15:iso] CoA)
   L-Carnitine + Fatty acyl (C15:iso) coa => CoA + Fatty acyl (C15:iso) carnitine  (cytosol)
   Genes: cpt-1 or cpt-3 or cpt-4 or cpt-5 or cpt-6

50. Carnitine-acylcarnitine translocase (translocating fa15p0isocrn)
   Fatty acyl (C15:iso) carnitine [cytosol] => Fatty acyl (C15:iso) carnitine [mitochondria]
   Genes: dif-1 or slc-25A29 [C54G10.4]

51. Acyl-CoA:L-carnitine O-acyltransferase II (Fatty acyl [C15:iso] CoA)
   CoA + Fatty acyl (C15:iso) carnitine => L-Carnitine + Fatty acyl (C15:iso) coa  (mitochondria)
   Genes: cpt-2

52. Acyl-CoA:L-carnitine O-acyltransferase I (Fatty acyl [C17:iso] CoA)
   L-Carnitine + Fatty acyl (C17:iso) coa => CoA + Fatty acyl (C17:iso) carnitine  (cytosol)
   Genes: cpt-1 or cpt-3 or cpt-4 or cpt-5 or cpt-6

53. Carnitine-acylcarnitine translocase (translocating fa17p0isocrn)
   Fatty acyl (C17:iso) carnitine [cytosol] => Fatty acyl (C17:iso) carnitine [mitochondria]
   Genes: dif-1 or slc-25A29 [C54G10.4]

54. Acyl-CoA:L-carnitine O-acyltransferase II (Fatty acyl [C17:iso] CoA)
   CoA + Fatty acyl (C17:iso) carnitine => L-Carnitine + Fatty acyl (C17:iso) coa  (mitochondria)
   Genes: cpt-2

55. Acyl-CoA:L-carnitine O-acyltransferase I (Fatty acyl [C9:iso] CoA)
   L-Carnitine + Fatty acyl (C9:iso) coa => CoA + Fatty acyl (C9:iso) carnitine  (cytosol)
   Genes: cpt-1 or cpt-3 or cpt-4 or cpt-5 or cpt-6

56. Carnitine-acylcarnitine translocase (translocating fa9p0isocrn)
   Fatty acyl (C9:iso) carnitine [cytosol] => Fatty acyl (C9:iso) carnitine [mitochondria]
   Genes: dif-1 or slc-25A29 [C54G10.4]

57. Acyl-CoA:L-carnitine O-acyltransferase II (Fatty acyl [C9:iso] CoA)
   CoA + Fatty acyl (C9:iso) carnitine => L-Carnitine + Fatty acyl (C9:iso) coa  (mitochondria)
   Genes: cpt-2

58. Acetyl-CoA:carnitine O-acetyltransferase I
   Acetyl-CoA + L-Carnitine => O-Acetylcarnitine + CoA  (cytosol)
   Genes: B0395.3

59. Acetyl-CoA:carnitine O-acetyltransferase II
   O-Acetylcarnitine + CoA => Acetyl-CoA + L-Carnitine  (mitochondria)
   Genes: cpt-2

60. Carnitine-acylcarnitine translocase (translocating pmtcrn)
   L-Palmitoylcarnitine [cytosol] => L-Palmitoylcarnitine [mitochondria]
   Genes: dif-1 or slc-25A29 [C54G10.4]

61. Carnitine-acylcarnitine translocase
   Propionyl-carnitine [cytosol] => Propionyl-carnitine [mitochondria]
   Genes: dif-1 or slc-25A29 [C54G10.4]

Subsystem: Carnitine shuttle